MNXR110526: reaction in the MetaNetX namespace

Reaction: Clorobiocin = Novclobiocin 104 + Pyrrole-2-carbonyl-[pcp]
Not balanced or not checked.

The same reaction in each source database:
- KEGG R06775: Novclobiocin 104 + Pyrrole-2-carbonyl-[pcp] <=> Clorobiocin
